OptFlux repository model iMF721: Benzoate degradation
Organism: an organism that the file does not name
1 reaction and 1 gene.
The model file names no subsystems; reactions are grouped by the subsystem or pathway that their identifiers have in BiGG, VMH, KEGG or MetaCyc, so a group may be only a fragment of its pathway.

1. (S)-3-Hydroxybutanoyl-CoA:NADP+ oxidoreductase (rxn01452), EC 1.1.1.157
   NADP + (S)-3-Hydroxybutyryl-CoA <=> NADPH + H+ + Acetoacetyl-CoA  (cytosol)
   Genes: PSHAa0399